N-acetylneuraminate degradation: steps and enzymes across species

Class: Amino-sugar metabolism. Curated in 298 organisms.

Members:
- N-acetylneuraminate lyase (EC 4.1.3.3), 9 proteins: aceneuramate = aldehydo-N-acetyl-D-mannosamine + pyruvate
- N-acylglucosamine 2-epimerase (EC 5.1.3.8), 6 proteins: an N-acyl-D-glucosamine = an N-acyl-D-mannosamine
- N-acetylglucosamine-6-phosphate deacetylase (EC 3.5.1.25), 5 proteins: N-acetyl-D-glucosamine 6-phosphate + H2O = D-glucosamine 6-phosphate + acetate
- N-acetyl-D-glucosamine kinase (EC 2.7.1.59, 2.7.1.-, 2.7.1.60), 5 proteins: N-acetyl-D-glucosamine + ATP = N-acetyl-D-glucosamine 6-phosphate + ADP + H(+); aldehydo-N-acetyl-D-mannosamine + ATP = aldehydo-N-acetyl-D-mannosamine 6-phosphate + ADP + H(+); N-acetyl-D-muramoyl-L-alanyl-D-isoglutamine + ATP = 6-O-phospho-N-acetyl-D-muramoyl-L-alanyl-D-isoglutamine + ADP + H(+)
- N-acetylneuraminate lyase A (EC 4.1.3.3), 1 protein: aceneuramate = aldehydo-N-acetyl-D-mannosamine + pyruvate
- N-acetylneuraminate lyase B (EC 4.1.3.3), 1 protein: aceneuramate = aldehydo-N-acetyl-D-mannosamine + pyruvate

Sub-pathway: D-fructose 6-phosphate from N-acetylneuraminate
Step 1 of 5:
- N-acetylneuraminate lyase (EC 4.1.3.3), 72 proteins: aceneuramate = aldehydo-N-acetyl-D-mannosamine + pyruvate
- N-acetylneuraminate lyase 1 (EC 4.1.3.3), 1 protein: aceneuramate = aldehydo-N-acetyl-D-mannosamine + pyruvate
- N-acetylneuraminate lyase 2 (EC 4.1.3.3), 1 protein: aceneuramate = aldehydo-N-acetyl-D-mannosamine + pyruvate
Step 2 of 5:
- N-acetylmannosamine kinase (EC 2.7.1.60), 55 proteins: an N-acyl-D-mannosamine + ATP = an N-acyl-D-mannosamine 6-phosphate + ADP + H(+)
- Bifunctional enzyme NanE/NanK (EC 5.1.3.9, 2.7.1.60), 2 proteins: an N-acyl-D-glucosamine 6-phosphate = an N-acyl-D-mannosamine 6-phosphate; N-acetyl-D-glucosamine 6-phosphate = aldehydo-N-acetyl-D-mannosamine 6-phosphate; an N-acyl-D-mannosamine + ATP = an N-acyl-D-mannosamine 6-phosphate + ADP + H(+)
Step 3 of 5:
- N-acetylmannosamine-6-phosphate 2-epimerase (EC 5.1.3.9), 134 proteins: an N-acyl-D-glucosamine 6-phosphate = an N-acyl-D-mannosamine 6-phosphate; N-acetyl-D-glucosamine 6-phosphate = aldehydo-N-acetyl-D-mannosamine 6-phosphate
- N-acetylmannosamine-6-phosphate 2-epimerase 1 (EC 5.1.3.9), 4 proteins: an N-acyl-D-glucosamine 6-phosphate = an N-acyl-D-mannosamine 6-phosphate; N-acetyl-D-glucosamine 6-phosphate = aldehydo-N-acetyl-D-mannosamine 6-phosphate
- N-acetylmannosamine-6-phosphate 2-epimerase 2 (EC 5.1.3.9), 4 proteins: an N-acyl-D-glucosamine 6-phosphate = an N-acyl-D-mannosamine 6-phosphate; N-acetyl-D-glucosamine 6-phosphate = aldehydo-N-acetyl-D-mannosamine 6-phosphate
- Bifunctional enzyme NanE/NanK (EC 5.1.3.9, 2.7.1.60), 2 proteins: an N-acyl-D-glucosamine 6-phosphate = an N-acyl-D-mannosamine 6-phosphate; N-acetyl-D-glucosamine 6-phosphate = aldehydo-N-acetyl-D-mannosamine 6-phosphate; an N-acyl-D-mannosamine + ATP = an N-acyl-D-mannosamine 6-phosphate + ADP + H(+)
Step 4 of 5:
- N-acetylglucosamine-6-phosphate deacetylase (EC 3.5.1.25), 7 proteins: N-acetyl-D-glucosamine 6-phosphate + H2O = D-glucosamine 6-phosphate + acetate
Step 5 of 5:
- Glucosamine-6-phosphate deaminase (EC 3.5.99.6), 264 proteins: alpha-D-glucosamine 6-phosphate + H2O = beta-D-fructose 6-phosphate + NH4(+)
- Glucosamine-6-phosphate deaminase 2 (EC 3.5.99.6), 1 protein: alpha-D-glucosamine 6-phosphate + H2O = beta-D-fructose 6-phosphate + NH4(+)
- Glucosamine-6-phosphate deaminase 1 (EC 3.5.99.6), 1 protein: alpha-D-glucosamine 6-phosphate + H2O = beta-D-fructose 6-phosphate + NH4(+)
